Reaction: nitrite (MNXM107) + 5 H(+) (MNXM1) + 3 NADPH (MNXM738702) = 3 NADP(+) (MNXM5) + NH4(+) (MNXM729302) + 2 H2O (WATER)
Mass and charge balanced.

The same reaction in each source database:
- BiGG: 2 H2O H2O + 3 Nicotinamide adenine dinucleotide phosphate + Ammonium = 5 H+ + 3 Nicotinamide adenine dinucleotide phosphate - reduced + Nitrite
- KEGG: Ammonia + 3 NADP+ + 2 H2O <=> Nitrite + 3 NADPH + 3 H+
- Rhea: NH4(+) + 3 NADP(+) + 2 H2O = nitrite + 3 NADPH + 5 H(+)
- ModelSEED: 2 H2O + 3 NADP + NH3 = 3 NADPH + 4 H+ + Nitrite
- VMH: 3 Nicotinamide adenine dinucleotide phosphate - reduced + 5 h + Nitrite => 2 Water + 3 Nicotinamide adenine dinucleotide phosphate + Ammonium

Names: Nitrite Reductase (NADPH); Nitrite reductase (NADPH), chloroplast; ammonia:NADP+ oxidoreductase; Nitrite reductase (NAD(P)H); RXN0-6377.c.metaexp.NADP_NADPH; nitrite Reductase (NADPH); nitrite reductase [NAD(P)H]
EC numbers: 1.7.1.4 (nitrite reductase [NAD(P)H])
Source identifiers: BiGG NTRIR2y, BiGG NTRIR_h, KEGG R00789, Rhea 24632, ModelSEED rxn00569, VMH NTRIR2y
MetaNetX MNXR102063
